Curated chemical-gene interactions, Comparative Toxicogenomics Database
Organism: Caenorhabditis elegans

The compound results in decreased activity of protein:
- ACHE (PMID 18569613)

Compound: Mevinphos (MeSH D008799)
